MNXR185113: heme oxygenase (biliverdin-IX-beta and delta-forming)

Reaction: biliverdin IXbeta (MNXM1100685) + Fe(2+) (MNXM1370983) + carbon monoxide(1+) (MNXM726638) + 3 Acceptor (MNXM8975) + 3 H2O (WATER) = 3 a reduced two electron carrier (MNXM36) + 3 O2 (MNXM735438) + Heme (MNXM78362)
Not balanced or not checked.
EC numbers: 1.14.99.58 (heme oxygenase (biliverdin-IX-beta and delta-forming))

The same reaction in each source database:
- ModelSEED rxn43374: 3 O2 + Heme + 2 H+ + 3 Donor-H2 = 3 H2O + CO + Fe+2 + 3 Acceptor + 3,7-bis(2-carboxyethyl)-2,8,12,17-tetramethyl-13,18-divinylbilin-1,19(21H,24H)-dione
